Interplay between Pathophysiological Pathways in Early-Onset Severe Preeclampsia Unveiled by Metabolomics
The Interplay between Pathophysiological Pathways in Early-Onset Severe Preeclampsia Unveiled by Metabolomics. Lina Youssef, et al. Life (Basel). 2022 Jan;12(1):86. PMC8780941, F3

Proposed metabolome view with significant pathways according to the pathway enrichment analysis. The meaning of compound colors within the pathways is as follows: grey means those metabolites are not detected as significantly different in our data and are used as background for enrichment analysis; red means that the metabolites are in the data with significantly higher levels in early-onset severe preeclampsia compared to controls. KEGG database (http://www.kegg.jp/kegg/kegg1.html, accessed on 11 August 2021) was the source of the proposed metabolic pathways.
